arntl2 (ZFIN:ZDB-GENE-000509-2)
GO-CAM causal activity model. Organism: Danio rerio.

Annotated activities:
- bmal2 acts causally upstream of or within response to light stimulus [genetic interaction: PMID 15657039]
- bmal2 acts causally upstream of or within circadian rhythm [genetic interaction: PMID 15657039]
- bmal2 acts causally upstream of or within photoperiodism [expression pattern: PMID 11517315]
- bmal2 has protein binding [physical interaction: PMID 10760301]